rifamycin SV
Mus musculus, Comparative Toxicogenomics Database, MeSH C023808

Rifamycin SV results in decreased activity of protein:
- Abcb11 (PMID 11343252)

Interactions in context:
- rifamycin SV inhibits the reaction [SLCO1A1 protein results in increased uptake of epyrifenacil metabolite] (PMID 34619012)
- rifamycin SV inhibits the reaction [SLCO1A4 protein results in increased uptake of epyrifenacil metabolite] (PMID 34619012)
- rifamycin SV inhibits the reaction [SLCO1B2 protein results in increased uptake of epyrifenacil metabolite] (PMID 34619012)
